MNXR129714: beta-galactosidase

Reaction: beta-D-galactose + 3-Chloropyridine = 3-Chloropyridyl-beta-D-galactopyranoside + H2O
Not balanced or not checked.
Compounds:
- beta-D-galactose (MNXM112; chebi:27667), C6H12O6, charge 0, SMILES OC[C@H]1O[C@@H](O)[C@H](O)[C@@H](O)[C@H]1O
- 3-Chloropyridine (MNXM166151; sabiorkM:25317), C5H4ClN, charge 0, SMILES ClC1=CN=CC=C1
- 3-Chloropyridyl-beta-D-galactopyranoside (MNXM166152; sabiorkM:25306)
- H2O (WATER; mnx:WATER), H2O, charge 0, SMILES [H]O[H]
EC numbers: 3.2.1.23 (beta-galactosidase)

The same reaction in each source database:
- SABIO-RK 10435: H2O + 3-Chloropyridyl-beta-D-galactopyranoside = beta-D-Galactose + 3-Chloropyridine
